Emerging axon navigating roles of 4 synaptic proteins in early development
Molecular continuity between axon guidance and synaptic function. Seongjun Kim, et al. Mol Cells. 2026 Jun;49(6). PMC13094498, F2

Emerging axon navigating roles of 4 synaptic proteins in early development. (A) Latrophilin signaling in axon guidance. During early development, latrophilins guide navigating axons through context-dependent signaling. Latrophilin1, expressed in neuronal axons, interacts with soluble teneurin2 splice variants and induces an IP3-mediated Ca²⁺ signaling through Gq protein that enhances vesicle exocytosis at growth cones, resulting in directional attraction. Soluble TCAP1, cleaved from teneurin, binds to the latrophilin1 to modulate actin and microtubule dynamics via the Gs- or Gq-mediated MEK-ERK pathway, controlling growth cone motility. Conversely, upon binding to teneurin3, latrophilin2 acts as a repulsive receptor by coupling to the G12/13 pathway—a process requiring its tethered agonist—to direct precise target selection in hippocampal networks. (B) Non-ionotropic NMDAR signaling in axon navigation. In developing somatosensory neurons, NMDARs regulate callosal somatosensory innervation independently of ion flux. NMDAR modulates repulsive guidance mediated by ephrinB1–EphB2 complex, functioning as a scaffold for EphB2 signaling. This non-ionotropic mechanism is crucial for establishing interhemispheric connectivity. (C) Cerebellins in long-range axon targeting. In the developing spinal cord, floor plate-derived cerebellin1 acts as an attractant for commissural axons, functioning in parallel with canonical guidance cues. Similarly, cerebellin1 secretion from medial corticospinal neurons (CSNs) actively guides axonal projections toward thoracic targets. (D) Neurexin-mediated axon segregation in olfactory system. Combinatorial expression of neurexins in olfactory sensory neurons (OSNs) governs precise targeting of aons to specific glomeruli. This process relies on cooperative interactions with postsynaptic partners, such as neuroligin1 on mitral and tufted (M/T) cells, to mediate attractive guidance cues
